rplp0 (ZFIN:ZDB-GENE-000629-1)
Organism: Danio rerio
Type: Gene Ontology causal activity model

Annotated activities:
- rplp0 acts causally upstream of or within chordate embryonic development [mutant phenotype: PMID 17183665]